Curated lipid reactions of one Homo sapiens enzyme (SwissLipids):

1. H2O + 1-O-(alk-1Z-enyl)-sn-glycero-3-phosphoethanolamine => alpha-CH2-containing aldehyde + sn-glycero-3-phosphoethanolamine (RHEA:16906)
2. H2O + 1-O-(1Z-alkenyl)-sn-glycero-3-phosphocholine => choline alfoscerate + alpha-CH2-containing aldehyde (RHEA:22545)

Together, these records describe TMEM86B (Lysoplasmalogenase TMEM86B, Q8N661), Homo sapiens.